Regulon: FabR regulon
Organism: Shewanella amazonensis SB2B
Source: RegPrecise 3
Regulator type: Transcription factor
Regulation mode: repressor
Size: 8 genes in 7 operons
Method: comparative genomics reconstruction; positions are relative to the first gene's start codon
Biological process: Fatty acid biosynthesis
Effector: Unsaturated acyl-ACP; Unsaturated acyl-CoA
Regulator family: TetR
Regulator locus tag: Sama_0192
Regulog: FabR - Shewanellaceae

Regulated operons:
Operon hylII
  Site: AGCGTACACATGTACTCT at -89 (score 5.8)
  hylII (Sama_1862): COG1272: Predicted membrane protein hemolysin III homolog
Operon lcfE
  Site: GAGGAACACTTGTAAGCT at -59 (score 4.6)
  lcfE (Sama_3571): Long-chain-fatty-acid--CoA ligase (EC 6.2.1.3)
Operon fadL
  Site: AGCGTACACATGTACGCT at -297 (score 6.4)
  fadL (Sama_2178): Long-chain fatty acid transport protein
Operon plsC-rraB
  Site: AGCGCACACGTGTAAACA at -80 (score 4.8)
  plsC (Sama_3139): 1-acyl-sn-glycerol-3-phosphate acyltransferase (EC 2.3.1.51)
  rraB (Sama_3138): Ribonuclease E inhibitor RraB
Operon fabR
  Site: AGCGTACAGCTGTAAGCT at -119 (score 6.3)
  fabR (Sama_0192): Unsaturated fatty acid biosythesis repressor FabR, TetR family
Operon OLE1
  Site: AGCTTACAGCTGTACGCT at -29 (score 6.3)
  OLE1 (Sama_0191): Fatty acid desaturase (EC 1.14.19.1)
Operon fabA
  Site: GGCGTACAGGTGTTCGCT at -58 (score 6)
  fabA (Sama_1605): 3-hydroxydecanoyl-[acyl-carrier-protein] dehydratase (EC 4.2.1.60)
